Pathway figure: Many forms of spinocerebellar ataxia are attributed to mutations in intracellular calcium signaling, glutamate release or the PKC pathway, which form multiple positive feedback loops
Paper: Aberrant Cerebellar Circuitry in the Spinocerebellar Ataxias. Katherine J. Robinson, et al. Front Neurosci. 2020;14:707. PMC7378801, F2

Caption: Many forms of spinocerebellar ataxia are attributed to mutations in intracellular calcium signaling, glutamate release or the PKC pathway, which form multiple positive feedback loops. Disruption of calcium and glutamate signaling is hypothesized to initiate Purkinje cell dysfunction, resulting in ataxia and eventual cell death. Diseases indicated in red are reported to have dysfunction of this component of the signaling pathway.
